2-hydroxy fatty acid dioxygenase
Rhea reaction RHEA:62404

Enzyme classification: EC 1.14.18.12, 2-hydroxy fatty acid dioxygenase
Equation: (R)-2-hydroxyhexadecanoate + O2 = pentadecanoate + CO2 + H2O
Left side:
- (R)-2-hydroxyhexadecanoate: CHEBI:75927; formula C16H31O3, charge -1; SMILES CCCCCCCCCCCCCC[C@@H](O)C(=O)[O-]
- O2 [dioxygen]: CHEBI:15379; formula O2, charge 0; SMILES O=O
Right side:
- pentadecanoate: CHEBI:78795; formula C15H29O2, charge -1; SMILES CCCCCCCCCCCCCCC(=O)[O-]
- CO2 [carbon dioxide]: CHEBI:16526; formula CO2, charge 0; SMILES O=C=O
- H2O [water]: CHEBI:15377; formula H2O, charge 0; SMILES O
Reaction SMILES (left to right): CCCCCCCCCCCCCC[C@@H](O)C(=O)[O-].O=O>>CCCCCCCCCCCCCCC(=O)[O-].O=C=O.[H]O[H]
Status: approved, chemically balanced.
Cross-references: MetaCyc RXN-20650
Specific form of: a (R)-2-hydroxy fatty acid + O2 = a fatty acid + CO2 + H2O (RHEA:62420)

Enzymes curated in Swiss-Prot (2 proteins, 2 organisms):
- Saccharomyces cerevisiae (strain ATCC 204508 / S288c) (Baker's yeast): MPO1, 2-hydroxy-palmitic acid dioxygenase MPO1 (P25338; physiological direction left-to-right; experimental; PMID:30530523)
- Schizosaccharomyces pombe (strain 972 / ATCC 24843) (Fission yeast): mpo1, 2-hydroxy-palmitic acid dioxygenase mpo1 (O13737; physiological direction left-to-right; by similarity)

Literature: PMID:25345524, PMID:30530523
